matrix adhesion
Organism: Homo sapiens
Source: OmniPath, functional category of intercellular communication
Parent category: adhesion

Members (2):
1. GP6, HEPACAM